Extracellular Matrix Stiffening: A Trigger of Prostate Cancer Progression and Castration Resistance?
The Extracellular Matrix Stiffening: A Trigger of Prostate Cancer Progression and Castration Resistance?. Carole Luthold, et al. Cancers (Basel). 2022 Jun;14(12):2887. PMC9221142, F2

Signaling pathways activated by ECM stiffness and linked to castration resistance mechanisms in prostate cancer. (A) AR-centric mechanisms. Matrix stiffness, through an excessive ECM protein deposition and their crosslink, is sensed by focal adhesions, which can in turn activate EGFR or promote YAP nuclear translocation, a mediator of the HIPPO pathway. Activated PI3K/AKT downstream of EGFR could then promote AR translocation to the nucleus, followed by its dimerization, allowing it to bind to specific regions in the DNA to trigger pro-tumorigenic cellular responses (proliferation, invasion, and survival). Nuclear YAP could also bind AR and enhance its transcriptional activity. (B) AR-independent mechanisms. Matrix stiffness sensed by focal adhesions can potentially activate FGFR or modulate the WNT pathway to drive AR-independent growth of prostate cancer. FGFs that are stored in the ECM can serve as ligands of the FGF signaling axis, and stiffness-activated FGFR will turn on downstream signaling (MAPK) to drive prostate cancer progression. Alternatively, the WNT pathway’s activation by increased stiffness can result from upregulation of the WNT ligands or increase sensitivity of the Frizzled receptor to its ligands. Increase in mutant β-catenin levels could further facilitate the crosstalk between focal adhesions and the WNT pathway. Altogether, these mechanisms could contribute to ECM stiffness-driven prostate cancer disease progression. AR: androgen receptor; ARE: androgen response element; EGFR: epidermal growth factor receptor; FAK: focal adhesion kinase; FGFR: fibroblast growth factor receptor; FGFs: fibroblast growth factors; PSA: prostate-specific antigen; YAP: Yes-associated protein.

Text mining of the figure suggests these Homo sapiens genes: EGFR, SRC, AR, HTT, CTNNB1
Text mining of the figure suggests these Mus musculus genes: Egfr, ba, Src, Ar, Htt, Ctnnb1
